Organism: Stenotrophomonas maltophilia (strain K279a)

Sub-pathway: malonyl-CoA from acetyl-CoA
Step 1 of 1: Acetyl-coenzyme A carboxylase carboxyl transferase subunit alpha, gene accA (Smlt1490), UniProt B2FHN1, EC 2.1.3.15
  N(6)-carboxybiotinyl-L-lysyl-[protein] + acetyl-CoA = N(6)-biotinyl-L-lysyl-[protein] + malonyl-CoA [RHEA:54728]
  Location: Cytoplasm
  Function: Component of the acetyl coenzyme A carboxylase (ACC) complex. First, biotin carboxylase catalyzes the carboxylation of biotin on its carrier protein (BCCP) and then the CO(2) group is transferred by the carboxyltransferase to acetyl-CoA to form malonyl-CoA.
  Evidence for the pathway: by sequence model
Step 1 of 1: Acetyl-coenzyme A carboxylase carboxyl transferase subunit beta, gene accD (Smlt3415), UniProt B2FNY8, EC 2.1.3.15
  N(6)-carboxybiotinyl-L-lysyl-[protein] + acetyl-CoA = N(6)-biotinyl-L-lysyl-[protein] + malonyl-CoA [RHEA:54728]
  Cofactors: Zn(2+)
  Location: Cytoplasm
  Evidence for the pathway: by sequence model

Pathway: malonyl-CoA biosynthesis (lipid metabolism) in Stenotrophomonas maltophilia (strain K279a).
